Gibberellin A5 (cpd08669) in ModelSEED biochemistry

formula C19H21O5, charge -1, mass 329.0; SMILES C=C1C[C@]23C[C@@]1(O)CC[C@H]2[C@@]12CC=C[C@](C)(C(=O)O1)[C@H]2[C@@H]3C(=O)[O-]; InChIKey ZOWHLBOPCIHIHW-AODVQFRNSA-M

Synonyms: 2,3-dehydro GA20; GA5; gibb-2-ene-1,10-dicarboxylic acid, 4a,7-dihydroxy-1-methyl-8-methylene-, 1,4a-lactone, (1alpha,4a?alpha,4bbeta,10beta)-; gibberellic acid 5; gibberellin 5

KEGG C11871; MetaCyc CPD-15217

Formed in:
- Gibberellin 20 <=> 2 H+ + Gibberellin A5 (rxn04219, EC 1.14.11.-)
- O2 + Gibberellin 20 + Donor-H2 <=> 2 H2O + Gibberellin A5 + Acceptor (rxn43959)
Consumed in:
- Gibberellin A5 => Gibberellin (rxn04220, EC 1.14.11.-)
- Gibberellin A5 => Gibberellin A6 (rxn04221)
- O2 + 2-Oxoglutarate + Gibberellin A5 => CO2 + Succinate + GA6 (rxn42565)
- O2 + 2-Oxoglutarate + Gibberellin A5 => CO2 + Succinate + Gibberellin (rxn45738)